TRIM56: pathway-derived functional interactions
Reactome functional interaction network. Organism: Homo sapiens.

TRIM56 acts on [catalysis, shared input] RPS27A, UBA52, UBB, UBC.
TRIM56 is functionally linked, without direction, to [same complex, shared input] STING1.